MNXR169371: 1,2-beta-oligomannan phosphorylase

Reaction: [(1->2)-beta-D-mannosyl](n) + phosphate = [(1->2)-beta-D-mannosyl](n-1) + alpha-D-mannose 1-phosphate
Not balanced or not checked.
EC numbers: 2.4.1.340 (1,2-beta-oligomannan phosphorylase)

The same reaction in each source database:
- Rhea 49408: [(1->2)-beta-D-mannosyl](n) + phosphate = [(1->2)-beta-D-mannosyl](n-1) + alpha-D-mannose 1-phosphate
